Relations of Homo sapiens ALCAM in Comparative Toxicogenomics Database, through Pathway Commons
Pathway Commons computed the links between genes from records about chemicals. Many just mean that two genes share a chemical or a treatment in the cited papers.

ALCAM controls expression of CDH1 [PMID 34995009]; ENG [PMID 34995009]; VIM [PMID 34995009].
ALCAM has its expression controlled by NOG [PMID 27188386]; PPARG [PMID 34995009].
ALCAM has its state changed by ABCB1 [PMID 25728017, 28903495]; ALAD [PMID 16341691, 19515364, 20510440, 28903495, 30025905, 30081045]; ALDH2 [PMID 28212632, 28903495]; BACH1 [PMID 28903495, 36096218]; GCLM [PMID 25728017, 28903495]; GSTT1 [PMID 25728017, 28903495]; HECTD4 [PMID 28212632, 28903495]; MT2A [PMID 22005883, 28903495]; MYL2 [PMID 28212632, 28903495]; OGA; SLC11A2 [PMID 25483413, 28903495]; SLC4A7 [PMID 17687451, 28903495]; STIM1 [PMID 24953315, 28903495]; TRPC1 [PMID 24953315, 28903495]; VDR [PMID 19515364, 20692022, 23433214, 28903495].
ALCAM is affected by 1-nitropyrene [PMID 19041380]; 17beta-estradiol [PMID 14699072, 19619570, 21185374]; 2,3,7,8-tetrachlorodibenzodioxine [PMID 19465110, 19619570, 19684285, 19770486, 19933214, 20067830 and 8 more]; 5-fluorouracil [PMID 15352031]; Delta(9)-tetrahydrocannabinol [PMID 15454482]; N(alpha)-methyl-L-tryptophan [PMID 31054353]; N-methyl-4-phenylpyridinium [PMID 24810058]; Resveratrol [PMID 23557933]; Selenium [PMID 19244175]; Y-27632 [PMID 35388712]; aflatoxin B1 [PMID 27153756]; all-trans-retinoic acid [PMID 21934132]; aristolochic acid A [PMID 33212167]; benzo[a]pyrene [PMID 32717239]; benzo[a]pyrene diol epoxide I [PMID 19150397]; benzoates [PMID 29472718]; bisphenol A [PMID 20170705]; cadmium dichloride [PMID 26472689]; cannabidiol [PMID 27932991]; chloropicrin [PMID 26352163]; coumestrol [PMID 19167446]; curcumin [PMID 33539684]; cyclosporin A [PMID 25562108, 27989131]; dicrotophos [PMID 28302478]; dioxygen [PMID 34995009].
ALCAM is affected by dorsomorphin [PMID 27188386]; enzyme inhibitor [PMID 23301498]; fonofos [PMID 22847954]; isotretinoin [PMID 20436886]; ivermectin [PMID 32959892]; lead(0) [PMID 28903495]; medroxyprogesterone acetate [PMID 18497975, 20843944]; mercury dibromide [PMID 26272509, 27188386]; methyl methanesulfonate [PMID 23649840]; methylarsonous acid [PMID 22108045]; methylmercury chloride [PMID 23103053, 23179753, 28001369]; nickel sulfate [PMID 16780908]; panobinostat [PMID 26272509, 27188386]; paracetamol [PMID 21420995]; parathion [PMID 22847954]; perfluorooctane-1-sulfonic acid [PMID 18692542, 27153767]; phenylmercury acetate [PMID 26272509, 27188386]; progesterone [PMID 18497975, 21795739]; protein kinase inhibitor [PMID 28003376]; raloxifene hydrochloride [PMID 21185374]; ribonucleotide; sodium arsenite [PMID 21925251]; sulforaphane [PMID 31838189]; sunitinib [PMID 31533062]; tamoxifen [PMID 14699072].
ALCAM is affected by temozolomide [PMID 31758290]; terbufos [PMID 22847954]; thapsigargin [PMID 22378314]; trichostatin A [PMID 24935251, 26272509, 27188386]; valproic acid [PMID 23179753, 24383497, 24935251, 25979313, 26272509, 27188386 and 1 more]; vorinostat [PMID 26272509, 27188386].